Organism: Actinobacillus pleuropneumoniae serotype 5b (strain L20)

Sub-pathway: AMP from ADP
Step 1 of 1: Adenylate kinase, gene adk (APL_1298), UniProt A3N1U8, EC 2.7.4.3
  AMP + ATP = 2 ADP [RHEA:12973]
  Location: Cytoplasm
  Evidence for the pathway: by sequence model

Sub-pathway: AMP from adenine
Step 1 of 1: Adenine phosphoribosyltransferase, gene apt (APL_0266), UniProt A3MYY8, EC 2.4.2.7
  AMP + diphosphate = 5-phospho-alpha-D-ribose 1-diphosphate + adenine [RHEA:16609]
  Location: Cytoplasm
  Evidence for the pathway: by sequence model

Pathway: AMP biosynthesis via salvage pathway (purine metabolism) in Actinobacillus pleuropneumoniae serotype 5b (strain L20).
